Candidate Homo sapiens genes, from OCR of the figure and alias matching: MAPK1, MAPK3, MAPK11, MAPK12, MAPK13, MAPK14, MAPK8, MAPK9, MAPK10, RBL1, TFDP1, KITLG, SETMAR, RTL1, GNAO1, GNAI1, GNAI2, GNAI3, GNAT1, GNAT2, GNAT3, GNAZ, CDKN2C, UBE2I, MAFK, EEF1E1, ZNF197, ATRAID, LAMTOR1, TPPP2, H3P12, SERPINB8, TMEM115, CDKN2A, H3P10, SERPINB6, CDKN2B, MRPL28, SUB1, NXT1, H3P9, SERPINB5, OR2A1, OR2A12, OR2A14, OR2A2, OR2A25, OR2A4, OR2A42, OR2A5, OR2A7, OR2AE1, OR2AG1, OR2AG2, OR2AJ1, OR2AK2, OR2AP1, OR2AT4, OR2B11, OR2B2, OR2B3, OR2B6, OR2C1, OR2C3, OR2D2, OR2D3, OR2F1, OR2F2, OR2G2, OR2G3, OR2G6, OR2H1, OR2H2, OR2J1, OR2J2, OR2J3, OR2K2, OR2L13, OR2L2, OR2L3, OR2L5, OR2L8, OR2M2, OR2M3, OR2M4, OR2M5, OR2M7, OR2S2, OR2T1, OR2T10, OR2T11, OR2T12, OR2T2, OR2T27, OR2T29, OR2T3, OR2T33, OR2T34, OR2T35, OR2T4, OR2T5, OR2T6, OR2T7, OR2T8, OR2V1, OR2V2, OR2W1, OR2W3, OR2Y1, OR2Z1, MCM2, MCM7, VPS35, OR3A1, OR3A2, OR3A3, OR4A15, OR4A16, OR4A47, OR4A5, OR4A8, OR4B1, OR4C11, OR4C12, OR4C13, OR4C15, OR4C16, OR4C3, OR4C45, OR4C46, OR4C5, OR4C6, OR4D1, OR4D10, OR4D11, OR4D2, OR4D5, OR4D6, OR4D9, OR4E1, OR4E2, OR4F15, OR4F16, OR4F17, OR4F21, OR4F29, OR4F3, OR4F4, OR4F5, OR4F6, OR4K1, OR4K13, OR4K14, OR4K15, OR4K17, OR4K2, OR4K3, OR4K5, OR4L1, OR4M1, OR4M2, OR4N2, OR4N4, OR4N5, OR4P4, OR4Q2, OR4Q3, OR4S1, OR4S2, OR4X1, OR4X2, SMAD2, SMAD3, SMAD4, CDKN2D, F9, REG1A, IL23A, H3P13, CDKN1A, TCEAL1, NSG1, H3P16, CDKN1B, CIB1, SLC12A9, CDK2, ACVR1B, ABL1, MTTP, DSP-AS1, ABL2, HDAC9, HDAC1, HDAC2, HDAC3, HDAC8, HDAC4, HDAC5, HDAC7, HDAC6, HDAC10, SIRT1, SIRT2, SIRT3, SIRT4, SIRT5, SIRT6, SIRT7, HDAC11, CCNH, LY96, PCNA, CDK7, MMUT, PIK3CA, MCM3, MCM4, MCM5, MCM6, MCM8, MCM9, MCMDC2, CDC7, TP53, TP63, TP73, PRKDC, CHI3L2, BUB1, WARS1, MYT1, PKMYT1, MXD1, MAD1L1, PNMA2, BUB3, YWHAQ, SCN1A, SMC3, RAD21, XPO1, MS4A1, KRT20, YTHDF2, YTHDC2, CYP21A2, ELL, MED21

Caption: KEGG analysis of analog #4 differentially regulated genes was found to be enriched for the cell cycle pathway, adjp equal to 2.27×10−6.
Paper: A subset of CB002 xanthine analogs bypass p53-signaling to restore a p53 transcriptome and target an S-phase cell cycle checkpoint in tumors with mutated-p53. Liz Hernandez Borrero, et al. eLife. 2021;10:e70429. PMC8321552, SF2_4
Pathway figure: Kyoto Encyclopedia of Genes and Genomes (KEGG) for the cell cycle pathway
